MNXR163228: 2-keto-4-methylthiobutyrate transamination

Reaction: Imidazolepyruvate + L-methionine = L-histidine + 4-methylsulfanyl-2-oxobutanoate
Not balanced or not checked.
Compounds:
- Imidazolepyruvate (MNXM1093233; biggM:impyr)
- L-methionine (MNXM738804; chebi:57844), C5H11NO2S, charge 0, SMILES CSCC[C@H]([NH3+])C(=O)[O-]
- L-histidine (MNXM1107769; chebi:57595), C6H9N3O2, charge 0, SMILES [NH3+][C@@H](CC1=CNC=N1)C(=O)[O-]
- 4-methylsulfanyl-2-oxobutanoate (MNXM276; chebi:16723), C5H7O3S, charge -1, SMILES CSCCC(=O)C(=O)[O-]

The same reaction in each source database:
- BiGG UNK7 (2-keto-4-methylthiobutyrate transamination): L-Methionine + Imidazolepyruvate = L-Histidine + 2-keto-4-methylthiobutyrate
